Parasagittal Meningioma
Organism: Homo sapiens
Source: DisGeNet, disease

Members (12):
AKT1, ALAD, BAP1, CST3, CSTB, CTSL, HES1, MLLT10, NF2, PGR, PTEN, SMO